Cytohesin-1 (gene CYTH1, UniProt Q15438, HMDBP08338, locus 17q25); also called PH, SEC7 and coiled-coil domain-containing protein 1, SEC7 homolog B2-1

Organism: Homo sapiens
General function: Involved in ARF guanyl-nucleotide exchange factor activity
Specific function: Promotes guanine-nucleotide exchange on ARF1 and ARF5. Promotes the activation of ARF through replacement of GDP with GTP
Domains: PH (PF00169), Sec7 (PF01369)

Associated metabolites
Guanosine triphosphate; Phosphatidylinositol 3,4,5-trisphosphate

Gene Ontology
Component: cell part; intracellular
Function: enzyme regulator activity; arf guanyl-nucleotide exchange factor activity; small gtpase regulator activity; gtpase regulator activity; nucleoside-triphosphatase regulator activity
Process: regulation of cellular process; regulation of cell communication; regulation of signal transduction; regulation of small gtpase mediated signal transduction; regulation of biological process; regulation of ras protein signal transduction; biological regulation; regulation of arf protein signal transduction

References
PMID 15489334, PMID 16625196, PMID 1511013, PMID 10652308, PMID 10748148, PMID 11867758, PMID 9653114